Obstructive nephropathy: insights from genetically engineered animals
Obstructive nephropathy: insights from genetically engineered animals. Jean-Loup Bascands, et al. Kidney Int. ;68(3):925-937. PMC1885837, Figure 6

TGFβ has been shown to be an important regulator of many of the processus leading to tubulointerstitial fibrosis including EMT, cellular infiltration and apoptosis leading to tubular atrophy and interstitial accumulation of extracellular matrix proteins. Binding of TGFβ to the transmembrane serine/threonine kinase receptor type II (RII) leads to the recruitment-phosphorylation and activation of the type I receptor kinase (RI) which in turn, phosphorylates Smad2 and Smad 3 proteins thus able to bind Smad4 and translocate to the nucleus where they regulate the transcription of target genes by binding to their specific promoter-sequences. In addition to this classical TGFβ signaling pathway there is now increasing evidence that Smad-independent pathways like activation of RhoA and p38MAPKs are involved in EMT. Smad3 knockout mice are protected against UUO-induced tubulointerstitial fibrosis and showed the existence of a TGFβ autocrine loop during UUO. Furthermore, UUO on knockout mice showed that the production of active TGFβ is controlled by integrins, plasmin and decorin.

Automatic matches of the figure's words to Homo sapiens gene names (unchecked): SMAD2, SMAD3, RHOA, PLG, SMAD4
